RbsR regulon
Acidovorax avenae subsp. citrulli AAC00-1, RegPrecise 3

Biological process: Ribose utilization
Effector: Ribose
Regulator family: LacI
Regulator locus tag: Aave_4199
Regulog: RbsR - Comamonadaceae
Regulator type: Transcription factor
Regulation mode: repressor
Size: 6 genes in 1 operons
Method: comparative genomics reconstruction; positions are relative to the first gene's start codon

Regulated operons:
Operon rbsB-rbsA-rbsC-rbsR-rbsK-rbsD
  Site: AAGCGCAAACGTTTGCGCAA at -124 (score 6.8)
  rbsB (Aave_4196): Ribose ABC transport system, periplasmic ribose-binding protein RbsB (TC 3.A.1.2.1)
  rbsA (Aave_4197): Ribose ABC transport system, ATP-binding protein RbsA (TC 3.A.1.2.1)
  rbsC (Aave_4198): Ribose ABC transport system, permease protein RbsC (TC 3.A.1.2.1)
  rbsR (Aave_4199): Transcriptional repressor of ribose utilization, LacI family
  rbsK (Aave_4200): Ribokinase (EC 2.7.1.15)
  rbsD (Aave_4201): D-ribose pyranase (D-ribose mutarotase) (EC 5.5.1.n1)
